Curated chemical-gene interactions, Comparative Toxicogenomics Database
Organism: Anopheles gambiae

The compound results in increased activity of protein:
- TRPA1 (PMID 20797863)

Effects on cell and tissue processes:
- the compound results in increased olfactory behavior (PMID 20797863)
- the compound results in increased positive regulation of negative chemotaxis (PMID 20797863)

Compound: citronellal (MeSH C108217)
